Curated chemical-gene interactions, Comparative Toxicogenomics Database
Organism: Rattus norvegicus

Interactions in context:
- the compound binds to and results in decreased activity of POLB protein (PMID 15656580)

Compound: sulfoquinovosyl diglyceride (MeSH C013694)
